A lipid-related gene of Mus musculus (LIPID MAPS Proteome Database).

Catalytic Activity: Phosphatidylcholine + H(2)O = 1- acylglycerophosphocholine + a carboxylate.
Cofactor: Note=Binds 1 calcium ion per subunit. ;
Similarity: Belongs to the phospholipase A2 family.
Subcellular Location: Secreted .
GO function: calcium ion binding (IEA); phospholipase A2 activity (IEA)
GO process: axon guidance (ISO); lipid catabolic process (IEA); lysophospholipid transport (ISO); negative regulation of sequence-specific DNA binding transcription factor activity (IEA); phospholipid metabolic process (IEA); positive regulation of cellular protein metabolic process (IEA); positive regulation of lipid storage (IEA); positive regulation of prostaglandin secretion (IEA); regulation of macrophage activation (IEA)
GO component: extracellular region (IEA)
Domains: Phospholipase A2; Phospholipase A2 domain; Phospholipase A2, active site

Together, these records describe Pla2g10, phospholipase A2, group X (Mus musculus).